Reactions and enzymes of one metabolic pathway
1. UDP-N-acetyl-alpha-D-glucosamine + ditrans,octacis-undecaprenyl phosphate = UMP + N-acetyl-alpha-D-glucosaminyl-diphospho-ditrans,octacis-undecaprenol
   enzyme: UDP-N-acetylglucosamine-undecaprenyl-phosphate N-acetylglucosaminephosphotransferase (EC 2.7.8.33) [Escherichia coli K-12 wecA; Bacillus subtilis subsp. subtilis str. 168 tagO]
   note: natural substrates
   ids: KEGG R08856; MetaCyc GLCNACPTRANS-RXN; BRENDA BR49478
2. GDP-alpha-D-mannose + alpha-D-GalNAc-PP-Und = GDP + alpha-D-Man-(1rarr3)-alpha-D-GalNAc-PP-Und + H+
   enzyme:  (EC 2.4.1)
   note: natural substrates
   ids: MetaCyc RXN-22166
3. GDP-alpha-D-mannose + alpha-D-Man-(1rarr3)-alpha-D-GalNAc-PP-Und = GDP + alpha-D-Man-(1rarr2)-alpha-D-Man-(1rarr3)-alpha-D-GalNAc-PP-Und + H+
   enzyme:  (EC 2.4.1)
   note: natural substrates
   ids: MetaCyc RXN-22167
4. UDP-alpha-D-galactose + alpha-D-Man-(1rarr2)-alpha-D-Man-(1rarr3)-alpha-D-GalNAc-PP-Und = alpha-D-Gal-(1rarr6)-alpha-D-Man-(1rarr2)-alpha-D-Man-(1rarr3)-alpha-D-GalNAc-PP-Und + UDP + H+
   enzyme:  (EC 2.4.1)
   note: natural substrates
   ids: MetaCyc RXN-22168
5. UDP-alpha-D-glucuronate + alpha-D-Gal-(1rarr6)-alpha-D-Man-(1rarr2)-alpha-D-Man-(1rarr3)-alpha-D-GalNAc-PP-Und = UDP + beta-D-GlcA-(1rarr4)-alpha-D-Gal-(1rarr6)-alpha-D-Man-(1rarr2)-alpha-D-Man-(1rarr3)-alpha-D-GalNAc-PP-Und + H+
   enzyme:  (EC 2.4.1)
   note: natural substrates
   ids: MetaCyc RXN-22169
6. UDP-alpha-D-glucose + beta-D-GlcA-(1rarr4)-alpha-D-Gal-(1rarr6)-alpha-D-Man-(1rarr2)-alpha-D-Man-(1rarr3)-alpha-D-GalNAc-PP-Und = beta-D-Glc-(1rarr6)-[beta-D-GlcA-(1rarr4)]-alpha-D-Gal-(1rarr6)-alpha-D-Man-(1rarr2)-alpha-D-Man-(1rarr3)-alpha-D-GalNAc-PP-Und + UDP + H+
   enzyme:  (EC 2.4.1)
   note: natural substrates
   ids: MetaCyc RXN-22174
7. N-acetyl-alpha-D-glucosaminyl-diphospho-ditrans,octacis-undecaprenol = N-acetyl-alpha-D-galactosaminyl-diphospho-ditrans,octacis-undecaprenol
   enzyme: N-acetyl-alpha-D-glucosaminyl-diphospho-ditrans,octacis-undecaprenol 4-epimerase (EC 5.1.3.26)
   note: natural substrates
   ids: MetaCyc RXN-14572; BRENDA BR50723
8. beta-D-Glc-(1rarr6)-[beta-D-GlcA-(1rarr4)]-alpha-D-Gal-(1rarr6)-alpha-D-Man-(1rarr2)-alpha-D-Man-(1rarr3)-alpha-D-GalNAc-PP-Und + H+ = beta-D-Glc-(1rarr6)-[beta-D-GlcA-(1rarr4)]-alpha-D-Gal-(1rarr6)-alpha-D-Man-(1rarr2)-alpha-D-Man-(1rarr3)-alpha-D-GalNAc-PP-Und + H+
   enzyme: no enzyme assigned
   note: natural substrates
   ids: MetaCyc RXN-22177
9. beta-D-Glc-(1rarr6)-[beta-D-GlcA-(1rarr4)]-alpha-D-Gal-(1rarr6)-alpha-D-Man-(1rarr2)-alpha-D-Man-(1rarr3)-alpha-D-GalNAc-PP-Und = Escherichia coli serotype O:169 O antigen + di-trans,octa-cis-undecaprenyl diphosphate + H+
   enzyme:  (EC 2.4.99)
   note: natural substrates, protein
   ids: MetaCyc RXN-22178
Gene names in square brackets are Swiss-Prot proteins with that EC number.

Pathway: Escherichia coli serotype O:169 O antigen biosynthesis (MetaCyc pathway; reactions matched in BKMS-react)